Organism: Homo sapiens
Source: HTRIdb
Content: experimentally verified transcription factor binding to human genes, grouped by technique and paper

Electrophoretic Mobility Shift Assay, PMID 14506281 (1):
- SAT1 (spermidine/spermine N1-acetyltransferase 1)

Transcription factor: PPARD (peroxisome proliferator activated receptor delta)
